ADGRG4 (G protein-coupled receptor 112)
Signalling relations curated in SPIKE. Organism: Homo sapiens.

Member of: Adhesion GPCRs (family)